RHEA:55292: tRNA (pseudouridine(54)-N(1))-methyltransferase

Enzyme classification: EC 2.1.1.257, tRNA (pseudouridine(54)-N(1))-methyltransferase
Equation: pseudouridine(54) in tRNA + S-adenosyl-L-methionine = N(1)-methylpseudouridine(54) in tRNA + S-adenosyl-L-homocysteine + H(+)
Participants:
- pseudouridine(54) in tRNA: GENERIC:14141; reactive part psi-uridine residue (CHEBI:65314, position 54)
- S-adenosyl-L-methionine [S-adenosyl-L-methionine zwitterion]: CHEBI:59789; formula C15H23N6O5S, charge 1; SMILES C[S+](CC[C@H]([NH3+])C(=O)[O-])C[C@H]1O[C@@H](n2cnc3c(N)ncnc32)[C@H](O)[C@@H]1O
- N(1)-methylpseudouridine(54) in tRNA: GENERIC:14140; reactive part N(1)-methylpseudouridine 5'-phosphate residue (CHEBI:74890, position 54)
- S-adenosyl-L-homocysteine [S-adenosyl-L-homocysteine zwitterion]: CHEBI:57856; formula C14H20N6O5S, charge 0; SMILES Nc1ncnc2c1ncn2[C@@H]1O[C@H](CSCC[C@H]([NH3+])C(=O)[O-])[C@@H](O)[C@H]1O
- H(+) [hydron]: CHEBI:15378; formula H, charge 1; SMILES [H+]
Reaction SMILES (left to right): *O[C@H]1[C@@H](O)[C@H](C2=CNC(=O)NC2=O)O[C@@H]1COP(*)(=O)[O-].C[S+](CC[C@H]([NH3+])C(=O)[O-])C[C@H]1O[C@@H](N2C=NC3=C2N=CN=C3N)[C@H](O)[C@@H]1O>>*O[C@H]1[C@@H](O)[C@H](C2=CN(C)C(=O)NC2=O)O[C@@H]1COP(*)(=O)[O-].NC1=NC=NC2=C1N=CN2[C@@H]1O[C@H](CSCC[C@H]([NH3+])C(=O)[O-])[C@@H](O)[C@H]1O.[H+]
Status: approved, chemically balanced.
Cross-references: MetaCyc RXN-13326

Enzymes curated in Swiss-Prot (30 proteins, 30 organisms):
- Haloferax volcanii (strain ATCC 29605 / DSM 3757 / JCM 8879 / NBRC 14742 / NCIMB 2012 / VKM B-1768 / DS2) (Halobacterium volcanii): trmY, tRNA (pseudouridine(54)-N(1))-methyltransferase (D4GTL8; experimental; PMID:22274953, PMID:22274954)
- Methanocaldococcus jannaschii (strain ATCC 43067 / DSM 2661 / JAL-1 / JCM 10045 / NBRC 100440) (Methanococcus jannaschii): trmY, tRNA (pseudouridine(54)-N(1))-methyltransferase (Q59034; experimental; PMID:22274953, PMID:22274954)
- Aeropyrum pernix (strain ATCC 700893 / DSM 11879 / JCM 9820 / NBRC 100138 / K1): trmY, tRNA (pseudouridine(54)-N(1))-methyltransferase (Q9YDX2; by sequence model)
- Archaeoglobus fulgidus (strain ATCC 49558 / DSM 4304 / JCM 9628 / NBRC 100126 / VC-16): trmY, tRNA (pseudouridine(54)-N(1))-methyltransferase (O29206)
- Haloarcula marismortui (strain ATCC 43049 / DSM 3752 / JCM 8966 / VKM B-1809) (Halobacterium marismortui): trmY, tRNA (pseudouridine(54)-N(1))-methyltransferase (Q5UXQ3; by sequence model)
- Halobacterium salinarum (strain ATCC 29341 / DSM 671 / R1): trmY, tRNA (pseudouridine(54)-N(1))-methyltransferase (B0R6T1; by sequence model)
- Halobacterium salinarum (strain ATCC 700922 / JCM 11081 / NRC-1) (Halobacterium halobium): trmY, tRNA (pseudouridine(54)-N(1))-methyltransferase (Q9HNR6; by sequence model)
- Halorubrum lacusprofundi (strain ATCC 49239 / DSM 5036 / JCM 8891 / ACAM 34): trmY, tRNA (pseudouridine(54)-N(1))-methyltransferase (B9LP86; by sequence model)
- Methanocella arvoryzae (strain DSM 22066 / NBRC 105507 / MRE50): trmY, tRNA (pseudouridine(54)-N(1))-methyltransferase (Q0W2G0; by sequence model)
- Methanococcoides burtonii (strain DSM 6242 / NBRC 107633 / OCM 468 / ACE-M): trmY, tRNA (pseudouridine(54)-N(1))-methyltransferase (Q12XH2; by sequence model)
- Methanococcus aeolicus (strain ATCC BAA-1280 / DSM 17508 / OCM 812 / Nankai-3): trmY, tRNA (pseudouridine(54)-N(1))-methyltransferase (A6UUT1; by sequence model)
- Methanococcus maripaludis (strain C5 / ATCC BAA-1333): trmY, tRNA (pseudouridine(54)-N(1))-methyltransferase (A4FXV7; by sequence model)
- Methanococcus maripaludis (strain C6 / ATCC BAA-1332): trmY, tRNA (pseudouridine(54)-N(1))-methyltransferase (A9AB20; by sequence model)
- Methanococcus maripaludis (strain C7 / ATCC BAA-1331): trmY, tRNA (pseudouridine(54)-N(1))-methyltransferase (A6VFL5; by sequence model)
- Methanococcus maripaludis (strain DSM 14266 / JCM 13030 / NBRC 101832 / S2 / LL): trmY, tRNA (pseudouridine(54)-N(1))-methyltransferase (Q6LYR4; by sequence model)
- Methanococcus vannielii (strain ATCC 35089 / DSM 1224 / JCM 13029 / OCM 148 / SB): trmY, tRNA (pseudouridine(54)-N(1))-methyltransferase (A6UNQ5; by sequence model)
- Methanocorpusculum labreanum (strain ATCC 43576 / DSM 4855 / Z): trmY, tRNA (pseudouridine(54)-N(1))-methyltransferase (A2STS4; by sequence model)
- Methanopyrus kandleri (strain AV19 / DSM 6324 / JCM 9639 / NBRC 100938): trmY, tRNA (pseudouridine(54)-N(1))-methyltransferase (Q8TWL5; by sequence model)
- Methanosarcina acetivorans (strain ATCC 35395 / DSM 2834 / JCM 12185 / C2A): trmY, tRNA (pseudouridine(54)-N(1))-methyltransferase (Q8TQU1; by sequence model)
- Methanosarcina mazei (strain ATCC BAA-159 / DSM 3647 / Goe1 / Go1 / JCM 11833 / OCM 88) (Methanosarcina frisia): trmY, tRNA (pseudouridine(54)-N(1))-methyltransferase (Q8PU23; by sequence model)
- Methanospirillum hungatei JF-1 (strain ATCC 27890 / DSM 864 / NBRC 100397 / JF-1): trmY, tRNA (pseudouridine(54)-N(1))-methyltransferase (Q2FS92; by sequence model)
- Methanothrix thermoacetophila (strain DSM 6194 / JCM 14653 / NBRC 101360 / PT) (Methanosaeta thermophila): trmY, tRNA (pseudouridine(54)-N(1))-methyltransferase (A0B6S6; by sequence model)
- Natronomonas pharaonis (strain ATCC 35678 / DSM 2160 / CIP 103997 / JCM 8858 / NBRC 14720 / NCIMB 2260 / Gabara) (Halobacterium pharaonis): trmY, tRNA (pseudouridine(54)-N(1))-methyltransferase (Q3IRJ0; by sequence model)
- Pyrobaculum aerophilum (strain ATCC 51768 / DSM 7523 / JCM 9630 / CIP 104966 / NBRC 100827 / IM2): trmY, tRNA (pseudouridine(54)-N(1))-methyltransferase (Q8ZVQ3)
- Pyrococcus abyssi (strain GE5 / Orsay): trmY, tRNA (pseudouridine(54)-N(1))-methyltransferase (Q9V0N8; by sequence model)
- Pyrococcus furiosus (strain ATCC 43587 / DSM 3638 / JCM 8422 / Vc1): trmY, tRNA (pseudouridine(54)-N(1))-methyltransferase (Q8U126; by sequence model)
- Pyrococcus horikoshii (strain ATCC 700860 / DSM 12428 / JCM 9974 / NBRC 100139 / OT-3): trmY, tRNA (pseudouridine(54)-N(1))-methyltransferase (O50109; by sequence model)
- Thermococcus gammatolerans (strain DSM 15229 / JCM 11827 / EJ3): trmY, tRNA (pseudouridine(54)-N(1))-methyltransferase (C5A7F5; by sequence model)
- Thermococcus kodakarensis (strain ATCC BAA-918 / JCM 12380 / KOD1) (Pyrococcus kodakaraensis (strain KOD1)): trmY, tRNA (pseudouridine(54)-N(1))-methyltransferase (Q5JF45; by sequence model)
- Thermococcus onnurineus (strain NA1): trmY, tRNA (pseudouridine(54)-N(1))-methyltransferase (B6YVU7; by sequence model)

Literature: PMID:22274953, PMID:22274954, PMID:21098051
